Fatty acid biosynthesis in Tolumonas auensis (strain DSM 9187 / NBRC 110442 / TA 4)

Class: Lipid metabolism

Member: Acyl carrier protein, gene acpP (Tola_2191), UniProt C4L8E4
  Location: Cytoplasm
  Function: Carrier of the growing fatty acid chain in fatty acid biosynthesis.
  Evidence for the pathway: by sequence model
Member: Enoyl-[acyl-carrier-protein] reductase [NADH], gene fabV (Tola_2687), UniProt C4LB77, EC 1.3.1.9
  a 2,3-saturated acyl-[ACP] + NAD(+) = a (2E)-enoyl-[ACP] + NADH + H(+) [RHEA:10240]
  Evidence for the pathway: by sequence model
